Pemetrexed sodium hydrate (JAN)
KEGG drug D06503
Also called: Pemetrexed disodium heptahydrate; Alimta (TN)

[Properties]
  Formula: C20H19N5O6. 7H2O. 2Na
  Exact mass: 597.1870
  Mol weight: 597.48

[Efficacy]
  Antineoplastic, Antimetabolite

[Diseases]
  Non-small cell lung cancer
  Mesothelioma

[Targets]
  TYMS
  DHFR
  GART

[Pathways of the targets]
  Purine metabolism (hsa00230)
  One carbon pool by folate (hsa00670)
  Folate biosynthesis (hsa00790)

[Class]
  Antineoplastic
  DG02018  Antimetabolite
  DG01978  Folic acid analog

[Classification]
  Anatomical Therapeutic Chemical (ATC) classification > L ANTINEOPLASTIC AND IMMUNOMODULATING AGENTS > L01 ANTINEOPLASTIC AGENTS > L01B ANTIMETABOLITES > L01BA Folic acid analogues > L01BA04 Pemetrexed
  USP drug classification > Antineoplastics > Antimetabolites > Pemetrexed
  Therapeutic category of drugs in Japan > 4  Agents affecting cellular function > 42  Antineoplastics > 422  Antimetabolites > 4229  Others
  Drug groups > Antineoplastic > DG02018  Antimetabolite > DG01978  Folic acid analog > DG00682  Pemetrexed
  Target-based classification of drugs > Enzymes > Oxidoreductases (EC1) > Dihydrofolate reductase > DHFR
  Target-based classification of drugs > Enzymes > Transferases (EC2) > Methyltransferases > TYMS
  Target-based classification of drugs > Enzymes > Ligases (EC6) > GART > GART
  New drug approvals in the USA [br08319.html] > New molecular entities and new therapeutic biological products
  New drug approvals in Europe [br08329.html] > European public assessment reports (EPAR) authorised medicine
  New drug approvals in Japan [br08318.html] > Drugs with new active ingredients
  New drug approvals in the USA, Europe and Japan [br08328.html] > Approval dates by FDA, EMA and PMDA

[Comment]
  Therapeutic category: 4229
  ATC code: L01BA04
  Chemical structure group: DG00682
  Product (DG00682): D07472<US> D03828<US> D06503<JP/US> D10596<JP/US> D13147<US>

[Cross-references]
  PubChem: 47208159
  ChEBI: 63723
  LigandBox: D06503
